MNXR107261: R01984

Reaction: D-Galacturonolactone (MNXM1105902) + H2O (WATER) = beta-D-galacturonate (MNXM1106181) + H(+) (MNXM1)
Mass and charge balanced.

The same reaction in each source database:
- KEGG R01984: D-Galacturonate <=> D-Galacturonolactone + H2O
- ModelSEED rxn01458 (R01984): H+ + D-Galacturonate = H2O + D-Galacturonolactone
- ModelSEED rxn15294 (R01984): H+ + galacturonate = H2O + D-Galacturonolactone
